S-methyl-5-thio-D-ribulose 1-phosphate(2-) (Homo sapiens): relations recorded in Recon X
The pairs below are inferred automatically from reactions and complexes. Any citations are for those, not for the pair itself.

S-methyl-5-thio-D-ribulose 1-phosphate(2-) is produced from S-methyl-5-thio-alpha-D-ribose 1-phosphate(2-) [PMID 2543672, 19620624].
S-methyl-5-thio-D-ribulose 1-phosphate(2-) is used to produce 5-(methylsulfanyl)-2,3-dioxopentyl phosphate(2-) [PMID 2543672]; S-methyl-5-thio-alpha-D-ribose 1-phosphate(2-) [PMID 2543672, 19620624].